Organism: Homo sapiens

Ligands in cell-cell communication lists:
1. ADAM21 (Disintegrin and metalloproteinase domain-containing protein 21): listed by Cellinker (via LIANA), NicheNet v2
2. CD22 (B-cell receptor CD22): listed by Cellinker (via LIANA), NicheNet v2
3. CD79B (B-cell antigen receptor complex-associated protein beta chain): listed by Cellinker (via LIANA), NicheNet v2
4. HAVCR1 (Hepatitis A virus cellular receptor 1): listed by Cellinker (via LIANA), NicheNet v2
5. KIR2DS5 (Killer cell immunoglobulin-like receptor 2DS5): listed by Cellinker (via LIANA), NicheNet v2
6. NRXN2 (Neurexin-2): listed by Cellinker (via LIANA), NicheNet v2
7. CSF3R (Granulocyte colony-stimulating factor receptor): listed by Cellinker (via LIANA)
8. ILDR2 (Immunoglobulin-like domain-containing receptor 2): listed by NicheNet v2

Receptor: IGSF21
Protein name: Immunoglobulin superfamily member 21